ZNF486 (Homo sapiens): relations recorded in Comparative Toxicogenomics Database
Gene-to-gene relations here were derived automatically, often by joining two papers through a shared chemical. They need not mean that one gene acts on the other.

ZNF486 has its expression controlled by NR3C1 [PMID 23275455].
ZNF486 is affected by 17beta-estradiol [PMID 23275455]; 2-palmitoylglycerol [PMID 37199045]; 8-Br-cAMP [PMID 23275455]; Arsenic [PMID 25304211]; Zinc deficiency [PMID 22171008]; acrylamide [PMID 32763439]; arsenite(3-) [PMID 23974009]; benzo[a]pyrene [PMID 27901495, 32234424]; cadmium atom [PMID 35301059]; chloropicrin [PMID 26352163, 28476498]; copper(II) sulfate [PMID 19549813]; crocidolite asbestos [PMID 29523930]; doxorubicin [PMID 29803840]; fipronil [PMID 27091632]; progesterone [PMID 23275455]; silicon dioxide [PMID 25895662]; urethane [PMID 28818685].